arachidonate metabolites biosynthesis
Source: HumanCyc, through Pathway Commons. Organism: Homo sapiens.
Pathway Commons derived these pairs by rule from the database's reactions. Any PMIDs belong to those reactions, and may not test the pair.

Relations between its molecules:
calcium(2+) affects ALOX12 [PMID 12958179, 25036362, 32324389].
ALOX12 catalyses a step that precedes the step catalysed by GPX4 [PMID 2217179, 2318885, 2377602, 6816802, 7476373, 8334154 and 6 more].
ALOX15B catalyses a step that precedes the step catalysed by ALOX15 [PMID 8376607]; GPX4 [PMID 1662607, 2501828, 8334154, 11839751, 17662651, 18570379].
ALOX5 catalyses a step that precedes the step catalysed by GPX4 [PMID 3006030, 3118366, 3164719, 6816802, 7476373, 8428933 and 2 more]; GSTM4 [PMID 3164719, 8376607, 31589826]; LTA4H [PMID 1897988, 2995393, 3006030, 3118366, 3164719, 6322165 and 13 more]; LTC4S [PMID 1454853, 3164719, 6322165, 12391014, 25713027, 27791009].
CYP2D6 catalyses a step that precedes the step catalysed by EPHX3 [PMID 19965576].
CYP2J2 catalyses a step that precedes the step catalysed by EPHX3 [PMID 10681399].
GGT5 catalyses a step that precedes the step catalysed by DPEP1 [PMID 19463, 2573352, 2753893, 2768222, 3563417, 6122208 and 6 more]; DPEP2 [PMID 19463, 2573352, 2753893, 2768222, 3563417, 6122208 and 7 more].
GSTM4 catalyses a step that precedes the step catalysed by GGT5 [PMID 2753893, 21447318, 31589826].
HPGD catalyses a step that precedes the step catalysed by PTGR1 [PMID 2337593, 8086429, 8576264, 10837478]; PTGR2 [PMID 2337593, 8086429, 17449869, 19000823].
LTA4H catalyses a step that precedes the step catalysed by CYP4F2 [PMID 1897988, 2995393, 6490615, 8026587, 9539102, 9799565].
LTC4S catalyses a step that precedes the step catalysed by GGT5 [PMID 1454853, 2753893, 6120203, 11160764, 18357468, 18357469 and 1 more].
Each of PTGES, PTGES3 catalyses a step that precedes the step catalysed by HPGD [PMID 2337593, 8086429, 10922363].
PTGES2 catalyses a step that precedes the step catalysed by HPGD [PMID 2337593, 8086429, 12835322].
PTGS1 catalyses a step that precedes the step catalysed by HPGDS [PMID 1907252, 9065498, 9353279, 11672424, 14511332]; PTGDS [PMID 1380156, 1907252, 4514999, 7947975, 8093029, 9065498 and 4 more]; PTGES2 [PMID 1907252, 12835322]; PTGES3 [PMID 1907252, 10922363]; PTGES [PMID 1907252, 10922363, 11847219, 14511332]; PTGIS [PMID 1380156, 1907252, 2120373, 2491846, 4514999, 7947975 and 4 more]; TBXAS1 [PMID 945611, 1380156, 1907252, 4514999, 7925341, 7947975 and 4 more].
PTGS2 catalyses a step that precedes the step catalysed by HPGDS [PMID 1907252, 9065498, 9353279, 11672424, 14511332, 16373578]; PTGDS [PMID 1380156, 1907252, 4514999, 7947975, 8093029, 9065498 and 5 more]; PTGES2 [PMID 12835322, 16373578]; PTGES3 [PMID 10922363, 16373578]; PTGES [PMID 1907252, 10922363, 11847219, 14511332, 16373578]; PTGIS [PMID 1380156, 1907252, 2120373, 2491846, 4514999, 7947975 and 5 more]; TBXAS1 [PMID 945611, 1380156, 4514999, 7925341, 7947975, 9139685 and 4 more].
Each of 5,6-EET(1-), 11,12-EET(1-), 14,15-EET(1-), 8,9-EET(1-) is consumed under control of EPHX3.
hydrogen donor is consumed under control of PTGS1 [PMID 1907252]; PTGS2 [PMID 7568157, 12391014, 15753205, 16373578].
epi-leukotriene A4(1-) is consumed under control of GSTM4 [PMID 31589826]; LTA4H [PMID 1897988]; LTC4S [PMID 1454853].
arachidonate is consumed under control of ALOX12 [PMID 2217179, 2318885, 2377602, 8334154, 10692117, 11115402 and 3 more]; ALOX15B [PMID 1662607, 8334154, 11839751, 17662651, 18570379]; ALOX5 [PMID 2829172, 3006030, 3118366, 3164719]; CYP2D6 [PMID 8631948, 8651708, 8913342, 11451964, 19965576]; CYP2J2 [PMID 7625847, 8631948, 8651708, 8913342, 9866708, 10681399 and 2 more]; CYP4F2 [PMID 9618440, 10660572, 11162607, 12432928, 14660610, 15006160 and 2 more]; CYP4F3 [PMID 15006160, 18577768]; PTGS1 [PMID 1907252, 4521806, 4776443, 14511332]; PTGS2 [PMID 1907252, 4521806, 4776443, 7568157, 14511332, 16373578].
15-dehydro-prostaglandin E2(1-) is consumed under control of PTGR1; PTGR2 [PMID 17449869, 19000823].
prostaglandin F2alpha(1-) is consumed under control of HPGD [PMID 8086429].
prostaglandin H2(1-) is consumed under control of HPGDS [PMID 9065498, 9353279, 11672424]; PTGDS [PMID 8093029, 9065498, 9353279]; PTGES2 [PMID 12835322]; PTGES3 [PMID 10922363]; PTGES [PMID 10922363, 11847219]; PTGIS [PMID 2120373, 2491846, 15115769]; TBXAS1 [PMID 945611].
12(S)-HPETE(1-) is consumed under control of GPX4 [PMID 7476373].
15(S)-HPETE(1-) is consumed under control of ALOX15 [PMID 8376607]; GPX4.
5(S)-HPETE(1-) is consumed under control of ALOX5 [PMID 3164719, 11160764]; GPX4 [PMID 7476373].
20-hydroxy-leukotriene B4(1-) is consumed under control of CYP4F2 [PMID 8026587].
leukotriene B4(1-) is consumed under control of CYP4F2 [PMID 2377602, 8026587, 8486631, 9837935, 10224163, 15145985 and 1 more].
glutathionate(1-) is consumed under control of ALOX15 [PMID 8376607]; GPX4 [PMID 2501828, 6816802, 7476373, 8428933, 8605014, 10549853 and 9 more]; GSTM4 [PMID 8182750, 8203914, 8331657, 8431482, 9551553, 9839448 and 19 more]; LTC4S [PMID 1454853, 7937884, 8052639, 11160764, 18184802, 18647347 and 4 more].
leukotriene C4(2-) is consumed under control of GGT5 [PMID 2753893, 6120203, 18357468, 18357469, 21447318].
prostaglandin E2(1-) is consumed under control of HPGD [PMID 2337593, 8086429].
leukotriene D4(1-) is consumed under control of DPEP1 [PMID 6293969]; DPEP2 [PMID 12738806].
5,6-EET(1-) is used to produce 5,6-DHET.
prostaglandin A2(1-) is used to produce prostaglandin B2(1-).
Each of 15-oxoprostaglandin F2alpha(1-), 11-epi-prostaglandin F2alpha(1-) is used to produce 13,14-dihydro-15-keto-PGF2alpha.
hydrogen donor is used to produce 13,14-dihydroprostaglandin F2alpha(1-), 5(S),15(S)-DiHETE(1-), 8,15-DiHETE, prostaglandin H2(1-); acceptor [PMID 3107223, 3931955, 6406469, 9378846, 10027795, 11050152 and 4 more].
epi-leukotriene A4(1-) is used to produce 6-trans-leukotriene B4(1-), leukotriene B4(1-), leukotriene C4(2-).
6-oxoprostaglandin F1alpha is used to produce 6-oxoprostaglandin E1.
arachidonate is used to produce 11,12-EET(1-), 11-HETE(1-), 12(S)-HPETE(1-), 14,15-EET(1-), 15(R)-HPETE(1-), 20-HETE(1-), 5,6-EET(1-), 5-iPF2alpha-VI, 8(S)-HPETE(1-), 8,9-EET(1-), 8-epi-prostaglandin F2alpha(1-), 9-HETE(1-), acceptor, hydrogen peroxide; prostaglandin H2(1-) [PMID 1907252, 14511332]; 15(S)-HPETE(1-) [PMID 11839751]; 5(S)-HPETE(1-) [PMID 2829172].
L-cysteine zwitterion is used to produce eoxin E4.
15-dehydro-prostaglandin E2(1-) is used to produce 13,14-dihydro-15-oxo-prostaglandin E2(1-).
13,14-dihydro-15-oxo-prostaglandin E2(1-) is used to produce bicyclo-PGE2.
prostaglandin I2(1-) is used to produce 6-oxoprostaglandin F1alpha [PMID 10534257].
prostaglandin F2alpha(1-) is used to produce 15-oxoprostaglandin F2alpha(1-), 2,3,4,5-tetranor-prostaglandin FM.
prostaglandin H2(1-) is used to produce malonaldehyde [PMID 6440597, 6812567, 11097184]; prostaglandin I2(1-) [PMID 2120373, 2491846]; prostaglandin F2alpha(1-) [PMID 7948008, 12543809]; prostaglandin D2(1-) [PMID 9065498, 9353279]; thromboxane A2(1-) [PMID 2491846, 7811713, 10903770]; prostaglandin E2(1-) [PMID 11847219]; 12(S)-HHTrE(1-).
prostaglandin D2(1-) is used to produce 11-epi-prostaglandin F2alpha(1-), 13,14-dihydro-15-ketoprostaglandin D2, PGK2, prostaglandin J2(1-).
15(S)-HETE(1-) is used to produce 15-oxo-ETE(1-), 8,15-DiHETE, acceptor, lipoxin A4(1-).
12(S)-HPETE(1-) is used to produce (8R)-hydroxy-(11S,12S)-epoxyicosa-(5Z,9E,14Z)-trienoate, 12(S)-HETE(1-), glutathione disulfide(2-).
thromboxane A2(1-) is used to produce thromboxane B2(1-).
15(S)-HPETE(1-) is used to produce 15(S)-HETE(1-), eoxin E4, glutathione disulfide(2-).
5(S)-HPETE(1-) is used to produce 5(S)-HETE(1-), epi-leukotriene A4(1-), glutathione disulfide(2-).
20-hydroxy-leukotriene B4(1-) is used to produce 20-hydroxy-20-oxoleukotriene B4.
leukotriene B4(1-) is used to produce 20-hydroxy-leukotriene B4(1-).
leukotriene E4(1-) is used to produce 11-trans-LTE4.
glutathionate(1-) is used to produce 12(S)-HETE(1-), 15(R)-HETE(1-), 15(S)-HETE(1-), 5(S)-HETE(1-), 8(S)-HETE; leukotriene C4(2-) [PMID 11160764]; glutathione disulfide(2-) [PMID 31912, 237878, 807573, 932033, 1569062, 2501828 and 29 more].
leukotriene C4(2-) is used to produce L-glutamate(1-) [PMID 1968061, 6120203, 18357468, 18357469]; leukotriene D4(1-).
prostaglandin E2(1-) is used to produce 15-dehydro-prostaglandin E2(1-), 20-hydroxyprostaglandin E2(1-), PGK2, prostaglandin A2(1-), prostaglandin E2-UM.
leukotriene D4(1-) is used to produce 11-trans-LTD4, glycine zwitterion, leukotriene E4(1-).
13,14-dihydro-15-keto-PGF2alpha is used to produce 13,14-dihydroprostaglandin F2alpha(1-), acceptor.
8(S)-HPETE(1-) is used to produce 8(S)-HETE, glutathione disulfide(2-).
11,12-EET(1-) is used to produce (5Z,8Z,14Z)-11,12-dihydroxyicosatrienoic acid.
15(R)-HPETE(1-) is used to produce 15(R)-HETE(1-), glutathione disulfide(2-).
14,15-EET(1-) is used to produce (5Z,8Z,11Z)-14,15-dihydroxyicosatrienoic acid.
8,9-EET(1-) is used to produce (5Z,11Z,14Z)-8,9-dihydroxyicosatrienoic acid.
5(S)-HETE(1-) is used to produce 5(S),15(S)-DiHETE(1-), 5-oxo-ETE(1-), acceptor.
12(S)-HETE(1-) is used to produce 12-oxo-ETE(1-).
ALOX12 controls production of 12(S)-HPETE(1-) [PMID 12958179, 25036362].
ALOX15 controls production of 15(S)-HETE(1-), glutathione disulfide(2-) [PMID 8376607].
ALOX15B controls production of 15(S)-HPETE(1-) [PMID 11839751].
ALOX5 controls production of epi-leukotriene A4(1-) [PMID 3164719]; 5(S)-HPETE(1-) [PMID 2829172, 3164719].
CYP2D6 controls production of 11,12-EET(1-), 14,15-EET(1-), 8,9-EET(1-) [PMID 19965576].
CYP2J2 controls production of 11,12-EET(1-), 14,15-EET(1-), 5,6-EET(1-), 8,9-EET(1-) [PMID 10681399].
CYP4F2 controls production of 20-hydroxy-20-oxoleukotriene B4 [PMID 2549038, 2836406, 8026587]; 20-hydroxy-leukotriene B4(1-) [PMID 8026587]; 20-HETE(1-) [PMID 10660572].
CYP4F3 controls production of 20-HETE(1-) [PMID 18577768].
DPEP1 controls production of glycine zwitterion [PMID 2768222, 3563417, 6293969, 7764673, 8439558, 12144777]; leukotriene E4(1-) [PMID 6293969].
DPEP2 controls production of glycine zwitterion [PMID 2768222, 3563417, 6293969, 7764673, 8439558, 12144777 and 1 more]; leukotriene E4(1-) [PMID 12738806].
EPHX3 controls production of (5Z,11Z,14Z)-8,9-dihydroxyicosatrienoic acid, (5Z,8Z,11Z)-14,15-dihydroxyicosatrienoic acid, (5Z,8Z,14Z)-11,12-dihydroxyicosatrienoic acid, 5,6-DHET.
GGT5 controls production of L-glutamate(1-) [PMID 9080, 19463, 2573352, 6120203, 6122208, 8813074 and 6 more]; leukotriene D4(1-) [PMID 2753893, 21447318].
GPX4 controls production of 15(S)-HETE(1-); glutathione disulfide(2-) [PMID 2501828, 6816802, 7476373, 8428933, 8605014, 10549853 and 9 more]; 12(S)-HETE(1-), 5(S)-HETE(1-) [PMID 7476373].
GSTM4 controls production of leukotriene C4(2-) [PMID 31589826].
HPGD controls production of 15-oxoprostaglandin F2alpha(1-) [PMID 8086429]; 15-dehydro-prostaglandin E2(1-) [PMID 2337593, 8086429].
HPGDS controls production of prostaglandin D2(1-) [PMID 9065498, 9353279, 11672424].
LTA4H controls production of leukotriene B4(1-) [PMID 1897988, 7918238].
LTC4S controls production of leukotriene C4(2-) [PMID 1454853, 11160764].
PTGDS controls production of prostaglandin D2(1-) [PMID 8093029, 9065498, 9353279].
PTGES controls production of prostaglandin E2(1-) [PMID 10922363, 11847219].
PTGES2 controls production of prostaglandin E2(1-) [PMID 12835322].
PTGES3 controls production of prostaglandin E2(1-) [PMID 10922363].
PTGIS controls production of prostaglandin I2(1-) [PMID 2120373, 2491846, 15115769].
PTGR1 controls production of 13,14-dihydro-15-oxo-prostaglandin E2(1-).
PTGR2 controls production of 13,14-dihydro-15-oxo-prostaglandin E2(1-) [PMID 17449869, 19000823].
PTGS1 controls production of acceptor [PMID 1907252]; prostaglandin H2(1-) [PMID 1907252, 14511332].
PTGS2 controls production of acceptor [PMID 7568157, 12391014, 15753205, 16373578]; prostaglandin H2(1-) [PMID 1907252, 14511332, 16373578].
TBXAS1 controls production of malonaldehyde [PMID 945611, 11297515]; 12(S)-HHTrE(1-), thromboxane A2(1-) [PMID 945611].
hydrogen donor reacts with 13,14-dihydro-15-keto-PGF2alpha, 15(S)-HETE(1-), 5(S)-HETE(1-), arachidonate.
Each of epi-leukotriene A4(1-), 12(S)-HPETE(1-), 15(S)-HPETE(1-), 5(S)-HPETE(1-) reacts with glutathionate(1-).
L-cysteine zwitterion reacts with 15(S)-HPETE(1-).
glutathionate(1-) reacts with 15(R)-HPETE(1-), 8(S)-HPETE(1-).

Genes (28): ALOX12, ALOX15, ALOX15B, ALOX5, CYP2D6, CYP2J2, CYP4F2, CYP4F3, DPEP1, DPEP2, EPHX3, GGT5, GPX4, GSTM4, HPGD, HPGDS, LTA4H, LTC4S, PTGDS, PTGES, PTGES2, PTGES3, PTGIS, PTGR1, PTGR2, PTGS1, PTGS2, TBXAS1
Small molecules (77): (5Z,11Z,14Z)-8,9-dihydroxyicosatrienoic acid; (5Z,8Z,11Z)-14,15-dihydroxyicosatrienoic acid; (5Z,8Z,14Z)-11,12-dihydroxyicosatrienoic acid; (8R)-hydroxy-(11S,12S)-epoxyicosa-(5Z,9E,14Z)-trienoate; 11,12-EET(1-); 11-HETE(1-); 11-epi-prostaglandin F2alpha(1-); 11-trans-LTD4; 11-trans-LTE4; 12(S)-HETE(1-); 12(S)-HHTrE(1-); 12(S)-HPETE(1-); 12-oxo-ETE(1-); 13,14-dihydro-15-keto-PGF2alpha; 13,14-dihydro-15-ketoprostaglandin D2; 13,14-dihydro-15-oxo-prostaglandin E2(1-); 13,14-dihydroprostaglandin F2alpha(1-); 14,15-EET(1-); 15(R)-HETE(1-); 15(R)-HPETE(1-); 15(S)-HETE(1-); 15(S)-HPETE(1-); 15-dehydro-prostaglandin E2(1-); 15-oxo-ETE(1-); 15-oxoprostaglandin F2alpha(1-); 2,3,4,5-tetranor-prostaglandin FM; 20-HETE(1-); 20-hydroxy-20-oxoleukotriene B4; 20-hydroxy-leukotriene B4(1-); 20-hydroxyprostaglandin E2(1-); 5(S),15(S)-DiHETE(1-); 5(S)-HETE(1-); 5(S)-HPETE(1-); 5,6-DHET; 5,6-EET(1-); 5-iPF2alpha-VI; 5-oxo-ETE(1-); 6-oxoprostaglandin E1; 6-oxoprostaglandin F1alpha; 6-trans-leukotriene B4(1-); 8(S)-HETE; 8(S)-HPETE(1-); 8,15-DiHETE; 8,9-EET(1-); 8-epi-prostaglandin F2alpha(1-); 9-HETE(1-); L-cysteine zwitterion; L-glutamate(1-); PGK2; acceptor; arachidonate; bicyclo-PGE2; calcium(2+); eoxin E4; epi-leukotriene A4(1-); glutathionate(1-); glutathione disulfide(2-); glycine zwitterion; hydrogen donor; hydrogen peroxide; leukotriene B4(1-); leukotriene C4(2-); leukotriene D4(1-); leukotriene E4(1-); lipoxin A4(1-); malonaldehyde; prostaglandin A2(1-); prostaglandin B2(1-); prostaglandin D2(1-); prostaglandin E2(1-); prostaglandin E2-UM; prostaglandin F2alpha(1-); prostaglandin H2(1-); prostaglandin I2(1-); prostaglandin J2(1-); thromboxane A2(1-); thromboxane B2(1-)